Possible Homo sapiens genes, matched automatically to the figure's text: OFCC1, DOCK3, NAPA, SMO

Caption: Shown is a scheme of the biosynthetic pathway for Moco biosynthesis in E. coli and the proteins involved in this pathway. Moco is formed from 5'GTP with Precursor Z and MPT as intermediates. The molybdoenzymes are classified into three different enzyme families, the DMSO reductase family, the sulfite oxidase family and the xanthine oxidase family, a categorization based on the coordination of the molybdenum center. For enzymes of the DMSO reductase family, Moco is further modified by the attachment of GMP to form MGD, and two equivalents of MGD are bound to a single molybdenum to form the bis-MGD variant of the cofactor. Additional molybdenum ligands can be an oxo- or a sulfido group in addition to a serine, a cysteine, a selenocysteine or a hydroxide and/or water molecule. For enzymes of the sulfite oxidase family, Moco is directly inserted without further addition of a nucleotide and coordinated by an additional cysteine ligand in the enzyme. For enzymes in the E. coli xanthine oxidase family, Moco is further modified by the addition of a cytosine nucleotide to form the MPT-cytosine dinucleotide (MCD) form of the cofactor. Additionally, a terminal sulfur ligand is added to the molybdenum site, generating sulfurated molybdenum MCD. An additional ligand at the Mo-center usually is a hydroxo-group. The names of the proteins involved in the reactions are colored in red, and the identified and characterized molybdoenzymes of each E. coli molybdoenzyme family are shown in blue.
Paper: The History of the Discovery of the Molybdenum Cofactor and Novel Aspects of its Biosynthesis in Bacteria. Silke Leimkühler, et al. Coord Chem Rev. ;255(9-10):1129-1144. PMC3081585, F2
Pathway figure: The History of the Discovery of the Molybdenum Cofactor and Novel Aspects of its Biosynthesis in Bacteria
